CPD-17926 (cpd36129) in ModelSEED biochemistry

formula C92H146N7O27P2R, charge -4; SMILES *O[C@H]1[C@H](O)[C@@H](NC(C)=O)[C@H](O[C@H]2[C@H](O[C@H](C)C(=O)N[C@@H](C)C(=O)N[C@H](CCC(=O)N[C@@H](CCC[C@@H]([NH3+])C(=O)[O-])C(=O)N[C@H](C)C(=O)[O-])C(=O)[O-])[C@@H](NC(C)=O)[C@@H](OP(=O)([O-])OP(=O)([O-])OC/C=C(/C)CC/C=C(/C)CC/C=C(/C)CC/C=C(/C)CC/C=C(/C)CC/C=C(/C)CC/C=C(/C)CC/C=C(/C)CC/C=C(\C)CC/C=C(\C)CCC=C(C)C)O[C@@H]2CO)O[C@@H]1CO

Synonyms: a nascent peptidoglycan with (L-alanyl-gamma-D-glutamyl-meso-2,6-diaminopimeloyl-D-alanine) tetrapeptide

MetaCyc CPD-17926

Formed in:
- H2O + CPD-17927 <=> D-Alanine + CPD-17926 (rxn47569)
Consumed in:
- Glycine + CPD-17926 <=> D-Alanine + a nascent peptidoglycan with (L-alanyl-gamma-D-glutamyl-meso-2,6-diaminopimeloyl-glycine) tetrapeptide (rxn41125)
- CPD-17926 + CPD-17931 <=> D-Alanine + a nascent peptidoglycan with L,D cross links (meso-diaminopimelate containing) (rxn41194)
- H2O + CPD-17926 <=> D-Alanine + a nascent peptidoglycan with (L-alanyl-gamma-D-glutamyl-meso-2,6-diaminopimelate) tripeptide (rxn44409)
- CPD-17926 <=> H+ + Bactoprenyl diphosphate + GlcNAc-1,6-anhydro-MurNAc-(L-alanyl-gamma-D-glutamyl-meso-2,6-diaminopimeloyl-D-alanine) tetrapeptide (rxn47987)
- D-Methionine + CPD-17926 <=> D-Alanine + a nascent peptidoglycan with (L-alanyl-gamma-D-glutamyl-meso-2,6-diaminopimeloyl-D-methionine) tetrapeptide (rxn57227)
- CPD-17926 + a peptidoglycan internal segment with (L-alanyl-gamma-D-glutamyl-meso-2,6-diaminopimelate) tripeptide <=> D-Alanine + a nascent peptidoglycan with L,D cross links (containing meso-diaminopimelate and no D-alanine) (rxn60175)